Tetracycline biosynthesis (pathway)

ModelSEED model template for microbial. Each reaction is followed by the functional roles that bring it into a model.

Nonaketamide tricyclic intermediate => Nonaketamide monocyclic intermediate (rxn16050; gapfilling)
Nonaketamide tricyclic intermediate <=> Pretetramid (rxn16058; gapfilling)
S-Adenosyl-L-methionine + Pretetramid => S-Adenosyl-homocysteine + H+ + 6-Methylpretetramide (rxn16051; conditional)
NADPH + O2 + H+ + 6-Methylpretetramide <=> H2O + NADP + 4-Hydroxy-6-methylpretetramide (rxn14053; gapfilling)
2 S-Adenosyl-L-methionine + 4-Dedimethyl-6-dehydro-anhydrotetracycline => 2 S-Adenosyl-homocysteine + 2 H+ + Anhydrotetracycline (rxn16053; conditional)
NADPH + O2 + H+ + Anhydrotetracycline <=> H2O + NADP + 12-Dehydrotetracycline (rxn02851; conditional)
NADPH + H+ + 12-Dehydrotetracycline <=> NADP + Tetracycline (rxn03758; gapfilling)
H2O + ATP + L-Glutamine + Malonyl-CoA => PPi + AMP + L-Glutamate + H+ + Malonamoyl-CoA (rxn16057; conditional)
4-Dedimethyl-6-dehydro-anhydrotetracycline => 4-Dedimethylamino-4-oxo-anhydrotetracycline (rxn16059; gapfilling)
4-Aminoanhydrochlortetracycline => 4-Dedimethylamine-4-oxo-anhydro-7-Cl-tetracycline (rxn16061; gapfilling)
2 S-Adenosyl-L-methionine + 4-Aminoanhydrochlortetracycline => 2 S-Adenosyl-homocysteine + 2 H+ + Anhydrochlortetracycline (rxn16062; conditional)
NADPH + O2 + H+ + Anhydrochlortetracycline => H2O + NADP + 5a,11a-Dehydrochlortetracycline (rxn16055; conditional)
NADPH + 5a,11a-Dehydrochlortetracycline <=> NADP + Chlortetracycline (rxn16056; gapfilling)
2 NADPH + 2 O2 + 2 H+ + 6-Methylpretetramide => 2 H2O + 2 NADP + 4-Dedimethylamino-4-oxo-anhydrotetracycline (rxn16052; gapfilling)
NADPH + H+ + 5a,11a-Dehydrooxytetracycline <=> NADP + Oxytetracycline (rxn16054; gapfilling)
12-Dehydrotetracycline => 5a,11a-Dehydrooxytetracycline (rxn16060; gapfilling)